Spz1 (MGI:MGI:1930801)
Organism: Mus musculus
Type: Gene Ontology causal activity model

Annotated activities:
- Spz1 has DNA-binding transcription factor activity [author statement supported by traceable reference: PMID 11165476]
- Spz1 has DNA-binding transcription factor activity, RNA polymerase II-specific; part of positive regulation of transcription by RNA polymerase II (input Tsga8) [direct assay: PMID 30541061]
- Spz1 has E-box binding [direct assay: PMID 30541061]
Other statements:
- Spz1 (located in nucleus) [direct assay: PMID 11165476]